GMP biosynthesis in Mesorhizobium japonicum (strain LMG 29417 / CECT 9101 / MAFF 303099) (Mesorhizobium loti (strain MAFF 303099))

Class: Purine metabolism

Sub-pathway: GMP from XMP (L-Gln route)
Step 1 of 1: GMP synthase [glutamine-hydrolyzing], gene guaA (mlr6950), UniProt Q987R3, EC 6.3.5.2
  XMP + L-glutamine + ATP + H2O = GMP + L-glutamate + AMP + diphosphate + 2 H(+) [RHEA:11680]
  Evidence for the pathway: by sequence model
